# Sultopride (INN)
KEGG drug D08549

Properties:
* Formula: C17H26N2O4S
* Exact mass: 354.1613
* Mol weight: 354.47

Efficacy:
* Antipsychotic, Neuroleptic, Dopamine D2 receptor antagonist

Targets:
* DRD2

Pathways of the targets:
* Neuroactive ligand-receptor interaction (hsa04080)
* Dopaminergic synapse (hsa04728)

Interactions:
* Drug interaction

Class:
* Neuropsychiatric agent
* DG01478  Dopamine antagonist
* DG01474  Dopamine D2-receptor antagonist
* DG03200  Antipsychotic agent
* DG01941  Benzamide antipsychotic

Classification:
* Anatomical Therapeutic Chemical (ATC) classification > N NERVOUS SYSTEM > N05 PSYCHOLEPTICS > N05A ANTIPSYCHOTICS > N05AL Benzamides > N05AL02 Sultopride
* Drug groups > Neuropsychiatric agent > DG01478  Dopamine antagonist > DG01474  Dopamine D2-receptor antagonist > DG00900  Sultopride
* Drug groups > Neuropsychiatric agent > DG03200  Antipsychotic agent > DG01941  Benzamide antipsychotic > DG00900  Sultopride
* Target-based classification of drugs > G Protein-coupled receptors > Rhodopsin family > Dopamine > DRD2

Comment:
* Benzamide derivative
* Same as: C11708
* ATC code: N05AL02
* Chemical structure group: DG00900
* Product (DG00900): D02208<JP>

Cross-references:
* CAS: 53583-79-2
* PubChem: 96025234
* ChEBI: 9356
* LigandBox: D08549
* NIKKAJI: J10.063C
